UBC (ubiquitin C)
Signalling relations curated in SPIKE. Organism: Homo sapiens.

- Interacts with: HSPA8 (IP) [PMID 16169070]; UBQLN1 [PMID 20059542]; RIGI (IP) [PMID 18636086]; MALT1 (IP) [PMID 17948050]; TOM1 [PMID 16199040]; IKBKG (IP) [PMID 14743216]; SQSTM1 [PMID 8702753]; GRK2 (IP) [PMID 17006543]; VPS28 [PMID 11916981]; RCHY1 (IP) [PMID 17568776]; LEPR (IP) [PMID 16482222]; UBASH3A [PMID 17599067]; GATA1 (IP) [PMID 16858405]; CEP164 [PMID 16196087]; HDAC6 [PMID 12354939]; SPDYA (IP) [PMID 19622356]; HGS [PMID 11916981]; MARCHF5 (IP) [PMID 16874301]; ZFAND5 (IP) [PMID 16424905]; STAM2 [PMID 12750381]; NPLOC4 [PMID 17070805]; ZBTB16 [PMID 18348865]; HNRNPK [PMID 18655026]; YWHAB [PMID 15324660]; ZIC2 [PMID 18363970]
- Interacts with: YWHAG [PMID 15324660]; YWHAZ [PMID 15324660]; WRN [PMID 18588880]; VCP [PMID 12944474]; VCL (IP) [PMID 16189514]; DTX1 (IP) [PMID 17028573]; NFKB2 (IP) [PMID 14743216]; UCHL1 (IP) [PMID 16169070]; UBE2B [PMID 10388568]; RELB (IP) [PMID 14743216]; HERC3 [PMID 11163799]; TAX1BP1 [PMID 18239685]; SLC29A2 [PMID 11988742]; DENR (IP) [PMID 16874301]; ERN1 (IP) [PMID 18369366]; EIF3F (IP) [PMID 18354498]; TBK1 (IP) [PMID 18636086]; RYBP (IP) [PMID 17070805]; TGM2 (IP) [PMID 19183553]; PSMD4 [PMID 8570649]; ATXN3 [PMID 12944474]; POLH (Y2H) [PMID 16763556]; NFKBIA (IP) [PMID 17318178]; BMI1 (IP) [PMID 19233177]; SLC29A1 [PMID 11988742]
- Interacts with: MAP3K1 (IP) [PMID 14743216]; ICAM1 (IP) [PMID 17174307]; SRC (IP) [PMID 17936276]; CDC42 (Y2H) [PMID 20936779]; ABCG2 (IP) [PMID 19909340]; RHOA (IP) [PMID 15710384]; STAM [PMID 12750381]; JUN (Y2H) [PMID 20936779]; NEDD8 [PMID 19782077]; BMAL1 [PMID 18644859]; DHX30 (IP) [PMID 17255935]; MDM4 [PMID 17110929]; RNF11 (IP) [PMID 15231748, 16189514]; TRAF6 (IP) [PMID 14743216]; RELA (IP) [PMID 14743216]; PDCD2 (IP) [PMID 19146857]; COMMD1 (IP) [PMID 17183367]; CSF3R (IP) [PMID 17363902]; DDI1 [PMID 20059542]; ASAP2 (IP) [PMID 17255943]; TNFRSF1B (IP) [PMID 14743216]; YBX1 (IP) [PMID 16797541]; XIAP (IP) [PMID 17318174]; TSG101 [PMID 11916981]; RDH12 (IP) [PMID 20006610]
- Interacts with: TAB1 [PMID 16845370]; RAP1B (IP) [PMID 17318188]; ESR2 [PMID 17962381]; EFEMP2 [PMID 20059542]; IRAK1 (IP) [PMID 16884718]; RAD23B [PMID 20059542]; RALBP1 (IP) [PMID 17703191]; IKBKE (IP) [PMID 18636086]; NBR1 [PMID 19427866]; TP53 [PMID 17139261]; TAB2 (IP) [PMID 14743216]; NFATC4 [PMID 19026640]; KLF5 (IP) [PMID 17320083]; KLF1 (IP) [PMID 16579989]; TP73 (IP) [PMID 15678106]; MYC (IP) [PMID 16376880]; NPM1 [PMID 18259216]; TNFRSF1A (IP) [PMID 14743216]; MED15 (IP) [PMID 16904669]; POLL (IP) [PMID 18688254]; SFPQ (IP) [PMID 16169070]; MAP3K3 (Y2H) [PMID 14743216, 17145710]; ADRM1 [PMID 20059542]; DAZAP2 (IP) [PMID 16713569]; TRADD (IP) [PMID 14743216]
- Interacts with: POLI (Y2H) [PMID 16763556]; FIS1 (IP) [PMID 16874301]; MAP3K7 [PMID 16845370]; DAXX (IP) [PMID 16810318]; WRNIP1 [PMID 18613717]; GRB2 [PMID 12577067]; FOXO4 [PMID 16964248]; TRAF1 (IP) [PMID 14743216]; OTUB1 [PMID 11689694]; ASAP1 (IP) [PMID 17255943]; RAC1 (Y2H) [PMID 20936779]; PCNA [PMID 16763556]; TRAF2 (IP) [PMID 14743216]; DLGAP4 (IP) [PMID 16169070]; RIPK3 (IP) [PMID 14743216]; ADAM19 (Y2H) [PMID 12463424]; UBASH3B [PMID 17599067]; MDM2 [PMID 17290220]